Action of Ozone Therapy in Emerging Viral Diseases: Immunomodulatory Effects and Therapeutic Advantages With Reference to SARS-CoV-2
Mechanisms of Action of Ozone Therapy in Emerging Viral Diseases: Immunomodulatory Effects and Therapeutic Advantages With Reference to SARS-CoV-2. Alessandra Cenci, et al. Front Microbiol. 2022;13:871645. PMC9069003, F4

SARS-CoV-2 intracellular signaling. The main route for SARS-CoV-2 entrance in cells is through the ACE2 receptor, which subsequently undergoes to downloading. The virus enters into the cells also via TLR receptors or integrins. After internalization, SARS-CoV-2 promotes reactive oxygen (ROS) and nitrogen (RNS) species production and activates the inflammasome complex, formed by the nucleotide-binding domain leucine-rich repeat and pyrin domain containing receptor 3 (NLRP3), the adaptor apoptosis-associated speck-like protein (ASC) and the caspase 1 effector protein. In this condition, the nuclear factor erythroid 2-related factor 2 (Nrf2), in steady state inactivated by Keap-1 ligand, is ubiquinated favoring the inflammatory response caused by the presence of to the virus. In the presence of the inflammatory response caused to the virus, the reactive oxidizing species produced, and the activated inflammasome triggers the activation of IκB kinase (IKK) complex boosting the nuclear factor kappa-light-chain-enhancer of activated B cells (NF-kB) pathway, which in turn, translocating into the nucleus, promotes the transcription of pro-inflammatory cytokines (IL-1β, IL-6, and TNF-α) and enzymes, such as cycloxygenase (COX) and the inducible form of nitric oxide synthase (iNOS) amplifying oxidative stress and inflammation. Increased reactive oxidant species levels activate the hypoxia inducible factor 1α (HIF-1α) which, once translocated into the nucleus, interacts with the aryl hydrocarbon receptor nuclear translocator (ARNT) protein, in a promotor region hypoxia response element (HRE) on DNA, promoting TNF-related death genes transcription and ultimately leading to apoptosis. NLRP3 inflammasome activation leads to the boosting of the caspase cascade contributing to inflammation and apoptosis worsening the symptoms of COVID-19 disease.

Possible Homo sapiens genes, matched automatically to the figure's text: ACE2, IL1B, KEAP1, HIF1A, ARNT, NLRP3
Possible Mus musculus genes, matched automatically to the figure's text: Ace2, Keap1, Hif1a, Arnt, Nlrp3
